SynGO synapse annotation of Q6IT90
Organism: Lampetra fluviatilis
Type: Gene Ontology causal activity model
Rationale: Fig.5: "Redistribution of amphiphysin immunogold labeling to the endocytic zone of synapses stimulated with actionpotentials at 5 Hz.". Experimental description: "Amphiphysin is a component of clathrin coats formed during synaptic vesicle recycling at the lamprey giant synapse"

Annotated activities:
1. activity of Q6IT90 [electron microscopy, immunodetection assay: PMID 11879655]
   occurs in: extrinsic component of presynaptic endocytic zone membrane (part of spinal cord) [PMID 11879655]

Gene products: Q6IT90